Causal activity model. Organism: Danio rerio.

1. activity of cftr [mutant phenotype: PMID 32574800]
   part of: heart development [PMID 32574800]

Gene products: cftr

Model: enabled by cftr Drer